a cis,cis-delta17,35-3-hydroxyC54:2-[acp] (cpd28410) in ModelSEED biochemistry

formula C68H128N3O10PR2S, charge 0; SMILES *[NH2+][C@@H](COP(=O)([O-])OCC(C)(C)[C@@H](O)C(=O)NCCC(=O)NCCSC(=O)C[C@H](O)CCCCCCCCCCCCC/C=C\CCCCCCCCCCCCCCCC/C=C\CCCCCCCCCCCCCCCCCC)C(*)=O

Synonyms: a cis,cis-delta 17,35-3-hydroxy-C54:2-[acyl-carrier-protein]; cis-cis-D17-35-3-hydroxyC54-2-ACPs

MetaCyc cis-cis-D17-35-3-hydroxyC54-2-ACPs

Formed in:
- NADPH + H+ + a cis,cis-delta17,35-3-oxo-C54:2-[acp] <=> NADP + a cis,cis-delta17,35-3-hydroxyC54:2-[acp] (rxn26581, EC 1.1.1.100)
Consumed in:
- a cis,cis-delta17,35-3-hydroxyC54:2-[acp] <=> H2O + a trans-delta2-cis,cis-delta17,35-C54:3-[acp] (rxn26592)